Organism: Homo sapiens

Regulation collected from pathway and interaction resources:
1. NRBP1 (Nuclear receptor-binding protein) acts on [this gene product] [HPRD, PhosphoPoint, SPIKE; PMID 12176995, 16189514]
2. Binding partners, no direction known: CENPU [HPRD, Lit-BM-17; PMID 15116101]; DNAJB6 [HINT, IntAct, Lit-BM-17; PMID 33961781, 23414517, 25036637, 26186194]; GRIK5 [HPRD, SPIKE; PMID 16169070]; MAGEA11 [HINT, HPRD, IntAct, SPIKE; PMID 26871637, 16189514, 31515488]; YWHAE [HINT, Lit-BM-17; PMID 22151054]; YWHAZ [DOMINO, HPRD, SPIKE; PMID 12176995]

Intercellular roles and location: intracellular

Target: MLF1
Identifier: P58340
Protein name: Myeloid leukemia factor 1